Organism: Homo sapiens

Complexes listed under this subunit:
- Q-biosynthetic Coq polypeptide complex: [this subunit], COQ4 [Compleat; PMID 15792955]

Subunit: COQ3